Organism: Homo sapiens
Source: DGIdb, category

Members (1937):
AAK1, AATF, AATK, ABI1, ABI2, ABI3, ABL1, ABL2, ACAD10, ACBD3, ACOX1, ACP4, ACVR1, ACVR1B, ACVR1C, ACVR2A, ACVR2B, ACVRL1, ADAM15, ADCK1, ADCK2, ADCK5, ADCY5, ADCY6, ADCY7, ADCY9, ADD1, ADD2, ADD3, ADGRV1, ADIPOR1, ADK, ADPGK, ADRB2, AEBP1, AFAP1L2, AGAP2, AGER, AGK, AGRN, AJUBA, AK1, AK2, AK3, AK4, AK5, AK6, AK7, AK8, AK9
AKAIN1, AKAP1, AKAP10, AKAP11, AKAP12, AKAP13, AKAP14, AKAP17A, AKAP3, AKAP4, AKAP5, AKAP6, AKAP7, AKAP8, AKAP8L, AKAP9, AKIP1, AKIRIN1, AKT1, AKT1S1, AKT2, AKT3, AKTIP, ALDH18A1, ALK, ALKAL1, ALKAL2, ALPK1, ALPK2, ALPK3, AMHR2, ANAPC10, ANGPT1, ANGPT2, ANGPT4, ANKFY1, ANKK1, ANKLE2, ANKRD17, ANKS1A, ANXA5, AP2M1, AP3B2, ARAF, ARFGEF1, ARFGEF2, ARHGAP10, ARHGAP22, ARHGAP26, ARHGEF2
ARHGEF6, ARPC1B, ARRB1, ASAP2, ASB9, ASF1B, ASIC1, ATF1, ATF7, ATG13, ATG14, ATL1, ATM, ATP13A5, ATP23, ATR, ATRIP, ATXN10, AUNIP, AURKA, AURKAIP1, AURKB, AURKC, AVPI1, AXIN1, AXIN2, AXL, AZI2, BAD, BAG4, BAG5, BAIAP2, BAIAP2L1, BAMBI, BAZ1B, BCAR1, BCAR3, BCCIP, BCKDK, BCR, BDP1, BECN1, BEGAIN, BICD2, BIRC2, BIRC3, BLK, BLNK, BMP10, BMP2K
BMP2KL, BMPR1A, BMPR1B, BMPR2, BMX, BOLA2, BORA, BRAF, BRAP, BRAT1, BRD2, BRD3, BRD4, BRDT, BRSK1, BRSK2, BTK, BUB1, BUB1B, C2orf88, C8orf34, C9orf72, CABLES1, CABP2, CAD, CALM1, CALM2, CALM3, CAMK1, CAMK1D, CAMK1G, CAMK2A, CAMK2B, CAMK2D, CAMK2G, CAMK2N1, CAMK2N2, CAMK4, CAMKK1, CAMKK2, CAMKV, CARD10, CARD11, CARD14, CARD6, CARD9, CASK, CASKIN2, CASS4, CATSPER2
CAV1, CAVIN2, CAVIN3, CAVIN4, CBFA2T3, CBL, CBLC, CCDC22, CCDC6, CCDC88A, CCL3, CCL5, CCM2, CCN4, CCNA1, CCNA2, CCNB3, CCNC, CCND1, CCND2, CCND3, CCNDBP1, CCNE1, CCNE2, CCNF, CCNG1, CCNG2, CCNH, CCNI, CCNK, CCNL1, CCNL2, CCNQ, CCNT1, CCNT2, CCNY, CD101, CD163, CD22, CD247, CD28, CD300E, CD33, CD34, CD3D, CD3E, CD3G, CD4, CD40LG, CD59
CD6, CD63, CD79A, CD79B, CD8A, CD8B, CDC14B, CDC14C, CDC25A, CDC25B, CDC25C, CDC34, CDC37, CDC42BPA, CDC42BPB, CDC42BPG, CDC42EP5, CDC7, CDCA3, CDCA7L, CDCA8, CDCP1, CDIPT, CDK1, CDK10, CDK11A, CDK11B, CDK12, CDK13, CDK14, CDK15, CDK16, CDK17, CDK18, CDK19, CDK2, CDK20, CDK2AP1, CDK2AP2, CDK3, CDK4, CDK5, CDK5R1, CDK5R2, CDK5RAP1, CDK5RAP2, CDK6, CDK7, CDK8, CDK9
CDKL1, CDKL2, CDKL3, CDKL4, CDKL5, CDKN1A, CDKN1B, CDKN1C, CDKN2A, CDKN2B, CDKN2C, CDKN2D, CDKN3, CDS1, CDS2, CDT1, CEACAM1, CEACAM20, CELF1, CENPE, CEP170, CEP250, CEP78, CEP85, CERK, CERKL, CERT1, CFL1, CHEK1, CHEK2, CHKA, CHKB, CHORDC1, CHP1, CHUK, CIB1, CIB2, CIB3, CIITA, CILK1, CINP, CIT, CKB, CKM, CKMT1A, CKMT2, CKS1B, CKS2, CLASP1, CLASP2
CLASRP, CLCN3, CLDN18, CLEC12A, CLEC12B, CLEC1B, CLEC4A, CLEC4C, CLIC3, CLIP3, CLK1, CLK2, CLK3, CLK4, CLP1, CLSPN, CMPK1, CMPK2, CMTM7, CMYA5, CNDP2, CNKSR1, CNKSR2, CNKSR3, CNR1, COASY, COL4A3, COPB2, COPS2, COPS3, COPS4, COPS5, COPS6, COPS7A, COPS7B, COPS8, COPS9, COQ8A, COQ8B, CPPED1, CRADD, CREB1, CRK, CRKL, CRTC2, CRYBG3, CSF1R, CSK, CSNK1A1, CSNK1A1L
CSNK1D, CSNK1E, CSNK1G1, CSNK1G2, CSNK1G3, CSNK2A1, CSNK2A2, CSNK2A2IP, CSNK2A3, CSNK2B, CUL7, CXADR, CXCL12, CYLD, DAB1, DAB2, DAB2IP, DACH1, DACH2, DAPK1, DAPK2, DAPK3, DBF4, DBF4B, DBNDD2, DCAF1, DCAF7, DCAKD, DCC, DCK, DCLK1, DCLK2, DCLK3, DCX, DDR1, DDR2, DDX17, DENND2B, DEPTOR, DGKA, DGKB, DGKD, DGKE, DGKG, DGKH, DGKI, DGKK, DGKQ, DGKZ, DGUOK
DIAPH1, DIAPH3, DLG2, DLG3, DLG4, DLG5, DLGAP4, DMGDH, DMPK, DMTN, DNAJC3, DOK1, DOK2, DOK4, DOK5, DOK7, DOLK, DRD1, DSCAM, DSTYK, DTNBP1, DTYMK, DUS2, DUSP1, DUSP10, DUSP11, DUSP12, DUSP13A, DUSP13B, DUSP14, DUSP16, DUSP18, DUSP19, DUSP2, DUSP22, DUSP26, DUSP3, DUSP4, DUSP5, DUSP6, DUSP7, DUSP8, DUSP9, DYRK1A, DYRK1B, DYRK2, DYRK3, DYRK4, ECSCR, ECT2
EEF2, EEF2K, EFNA1, EFNA2, EFNA3, EFNA4, EFNA5, EFNB1, EFNB2, EFNB3, EFR3A, EFR3B, EFS, EGFR, EHF, EIF2AK1, EIF2AK2, EIF2AK3, EIF2AK4, EIF4EBP1, EIF4EBP2, EIF6, ELK4, ELP1, EML4, ENTPD5, EPAS1, EPB41L1, EPGN, EPHA1, EPHA10, EPHA2, EPHA3, EPHA4, EPHA5, EPHA6, EPHA7, EPHA8, EPHB1, EPHB2, EPHB3, EPHB4, EPHB6, EPOR, EPS15, EPS8, EPS8L1, EPS8L2, EPS8L3, ERAS
ERBB2, ERBB3, ERBB4, ERC1, ERCC2, ERCC3, EREG, ERN1, ERN2, ESR1, ETAA1, ETNK1, ETNK2, EZR, F2RL1, FAM120A, FAM20A, FAM20B, FAM20C, FASTK, FASTKD1, FASTKD2, FASTKD3, FASTKD5, FBN1, FBXL2, FBXL22, FBXL4, FBXL7, FBXW8, FCSK, FEM1B, FER, FES, FFAR2, FFAR3, FGD1, FGFR1, FGFR2, FGFR3, FGFR4, FGFRL1, FGGY, FGR, FHOD3, FIP1L1, FIZ1, FKBP1A, FKBP3, FLRT1
FLT1, FLT3, FLT3LG, FLT4, FN3K, FN3KRP, FNIP1, FNIP2, FOXK1, FOXN1, FPGT, FRK, FRMD5, FRS2, FRS3, FXYD1, FYN, FZD1, FZD10, FZD2, FZD3, FZD4, FZD5, FZD6, FZD7, FZD8, FZD9, GAB1, GAB2, GADD45A, GADD45B, GADD45G, GADD45GIP1, GAK, GALK1, GALK2, GALR2, GAREM1, GAS6, GBP3, GCK, GCN1, GCSAM, GFI1B, GFRA1, GFRA2, GFRA3, GFRA4, GIGYF1, GIGYF2
GIT2, GK, GK2, GK3, GK5, GKAP1, GLRX3, GLYCTK, GLYR1, GNE, GOLGA2, GORAB, GP6, GPAA1, GPBAR1, GPER1, GPKOW, GPM6A, GPR75, GPS1, GPS2, GRAP, GRAP2, GRB10, GRB14, GRB7, GRIPAP1, GRK1, GRK2, GRK3, GRK4, GRK5, GRK6, GRK7, GSK3A, GSK3B, GSKIP, GTF2E1, GTF2E2, GTF2H1, GTF2H2, GTF2H3, GTF2H4, GTF2H5, GUCY2D, GUK1, HAP1, HASPIN, HAX1, HCAR2
HCK, HCLS1, HCST, HEXIM2, HGF, HGS, HIP1, HIP1R, HIPK1, HIPK2, HIPK3, HIPK4, HIVEP3, HK1, HK2, HK3, HKDC1, HMMR, HOMER1, HOMER2, HPCA, HRG, HRH2, HSH2D, HSPB2, HSPB8, HSPG2, HTR2A, HTR2B, HTR2C, HTRA2, HUNK, HUS1, HYCC1, HYCC2, HYKK, IBTK, ID3, IDNK, IER5, IFIH1, IFNA10, IFNA13, IFNA14, IFNA16, IFNA17, IFNA21, IFNA4, IFNA5, IFNA6
IFNA7, IFNA8, IFNAR1, IFNAR2, IGF1, IGF1R, IGHD, IGHM, IKBIP, IKBKB, IKBKE, IKBKG, IL10RA, IL11, IL13RA1, IL15, IL17A, IL17RE, IL1B, IL1RAPL1, IL22RA1, IL23R, IL24, IL36G, IL6ST, IL9R, ILF2, ILF3, ILK, ILKAP, IMPACT, INAVA, INCA1, INKA1, INKA2, INPP5D, INPPL1, INSR, INSRR, IP6K1, IP6K2, IP6K3, IPMK, IPPK, IQCG, IRAG1, IRAK1, IRAK1BP1, IRAK2, IRAK3
IRAK4, IRF3, IRF7, IRF9, IRS1, IRS2, IRS4, ITGB1, ITGB1BP1, ITGB3BP, ITK, ITPK1, ITPKA, ITPKB, ITPKC, ITPR1, JAK1, JAK2, JAK3, JAKMIP1, JAKMIP2, JAKMIP3, JAML, KALRN, KCNC2, KCTD11, KDR, KHDRBS2, KHDRBS3, KHK, KIDINS220, KIF5C, KIR2DL1, KIR2DL2, KIR2DL3, KIR2DL4, KIR2DL5A, KIR2DL5B, KIR2DS1, KIR2DS2, KIR2DS3, KIR2DS4, KIR2DS5, KIR3DL1, KIR3DL2, KIR3DL3, KIR3DS1, KIRREL1, KIT, KITLG
KLF8, KLHL2, KLRB1, KNDC1, KNL1, KRT1, KSR1, KSR2, L1CAM, LAMTOR2, LAMTOR3, LARP7, LAT, LAT2, LATS1, LATS2, LBH, LCK, LCP2, LDB3, LGALS1, LGI1, LIG4, LILRA4, LIMD2, LIME1, LIMK1, LIMK2, LIMS1, LIMS2, LLGL1, LLGL2, LMTK2, LMTK3, LPAR1, LPXN, LRBA, LRGUK, LRIG1, LRP1, LRP2, LRP4, LRRK1, LRRK2, LTK, LYN, MADD, MAGI1, MAGI2, MAGI3
MAK, MAP2K1, MAP2K2, MAP2K3, MAP2K4, MAP2K5, MAP2K6, MAP2K7, MAP3K1, MAP3K10, MAP3K11, MAP3K12, MAP3K13, MAP3K14, MAP3K15, MAP3K19, MAP3K2, MAP3K20, MAP3K21, MAP3K3, MAP3K4, MAP3K5, MAP3K6, MAP3K7, MAP3K8, MAP3K9, MAP4, MAP4K1, MAP4K2, MAP4K3, MAP4K4, MAP4K5, MAPK1, MAPK10, MAPK11, MAPK12, MAPK13, MAPK14, MAPK15, MAPK3, MAPK4, MAPK6, MAPK7, MAPK8, MAPK8IP1, MAPK8IP2, MAPK8IP3, MAPK9, MAPKAP1, MAPKAPK2
MAPKAPK3, MAPKAPK5, MAPKBP1, MARCKS, MARCKSL1, MARK1, MARK2, MARK3, MARK4, MAS1, MAST1, MAST2, MAST3, MAST4, MASTL, MATK, MCC, MCM2, MCM4, MCM6, MCM7, MCPH1, MCTS1, MDC1, MDK, MED12, MED28, MEIS3, MELK, MERTK, MET, METAP2, MFHAS1, MIB1, MINK1, MKNK1, MKNK2, MLKL, MLST8, MNAT1, MOB1A, MOB1B, MOB2, MOB3A, MOB3B, MOB3C, MOK, MOS, MPHOSPH6, MPL
MPLKIP, MPP1, MPP2, MPP3, MPP4, MPP7, MPZL1, MPZL2, MRAS, MRE11, MS4A3, MST1, MST1R, MT-RNR1, MTFP1, MTMR12, MTOR, MUSK, MVK, MVP, MYBL2, MYBPC1, MYBPC3, MYH10, MYL9, MYLK, MYLK2, MYLK3, MYLK4, MYO3A, MYO3B, MYOC, MYRIP, N4BP2, NAA10, NADK, NADK2, NAGK, NALCN, NBEA, NBN, NCDN, NCF4, NCK1, NCK2, NCOA4, NCS1, NECAB3, NEDD9, NEK1
NEK10, NEK11, NEK2, NEK3, NEK4, NEK5, NEK6, NEK7, NEK8, NEK9, NELFA, NELFB, NELFCD, NELFE, NELL1, NELL2, NEUROD1, NF2, NFKB1, NFKB2, NFKBIB, NGF, NIM1K, NISCH, NLK, NLRC3, NLRP2, NLRX1, NME1, NME2, NME2P1, NME3, NME4, NME5, NME6, NME7, NME8, NMRK1, NMRK2, NOD2, NOL9, NPR1, NPR2, NPRL2, NPW, NPY, NR0B1, NR1H4, NR4A1, NRBF2
NRBP1, NRBP2, NRG1, NRG2, NRG3, NRG4, NRGN, NRK, NRTN, NSFL1C, NTRK1, NTRK2, NTRK3, NTSR1, NUAK1, NUAK2, NUCKS1, NUP85, NYAP1, NYAP2, OBSCN, OPRL1, OPRM1, OSR1, OXSR1, PACSIN1, PACSIN2, PACSIN3, PAFAH1B3, PAG1, PAK1, PAK1IP1, PAK2, PAK3, PAK4, PAK5, PAK6, PALS1, PALS2, PAN3, PANK1, PANK2, PANK3, PANK4, PAPSS1, PAPSS2, PAQR3, PARD3, PARD6A, PARD6B
PARD6G, PARVA, PARVB, PASK, PBK, PCGF1, PCNT, PCP4, PDCD10, PDCD4, PDE6G, PDGFA, PDGFB, PDGFRA, PDGFRB, PDHX, PDIK1L, PDK1, PDK2, PDK3, PDK4, PDLIM1, PDLIM5, PDLIM7, PDP1, PDPK1, PDPK2P, PDXK, PEA15, PEAK1, PEBP1, PELI1, PELI2, PELI3, PFKFB1, PFKFB2, PFKFB3, PFKFB4, PFKL, PFKM, PFKP, PGAM5, PGK1, PGK2, PHKA1, PHKA2, PHKB, PHKG1, PHKG2, PHLPP1
PHLPP2, PI4K2A, PI4K2B, PI4KA, PI4KAP1, PI4KAP2, PI4KB, PICK1, PIDD1, PIK3AP1, PIK3C2A, PIK3C2B, PIK3C2G, PIK3C3, PIK3CA, PIK3CB, PIK3CD, PIK3CG, PIK3IP1, PIK3R1, PIK3R2, PIK3R3, PIK3R4, PIK3R5, PIK3R6, PIKFYVE, PIM1, PIM2, PIM3, PIN1, PINK1, PIP4K2A, PIP4K2B, PIP4K2C, PIP5K1A, PIP5K1B, PIP5K1C, PIP5KL1, PIPSL, PITPNA, PITPNM3, PJA2, PKDCC, PKIA, PKIB, PKIG, PKLR, PKM, PKMYT1, PKN1
PKN2, PKN3, PLA2R1, PLCD3, PLCD4, PLCG1, PLCZ1, PLEK, PLEK2, PLEKHO1, PLIN1, PLK1, PLK2, PLK3, PLK4, PLK5, PLN, PMS2P1, PMS2P11, PMVK, PNCK, PNKP, POGZ, POLDIP3, POMK, POPDC1, PPFIA2, PPFIBP1, PPID, PPIP5K1, PPIP5K2, PPL, PPM1A, PPM1B, PPM1D, PPM1E, PPM1F, PPM1L, PPP1CA, PPP1CC, PPP1R12A, PPP1R14C, PPP1R15A, PPP1R16A, PPP1R17, PPP1R1B, PPP1R3A, PPP1R3D, PPP1R9B, PPP2CA
PPP2CB, PPP4C, PPP5C, PPP6C, PPP6R2, PRAG1, PRC1, PREX2, PRKAA1, PRKAA2, PRKAB1, PRKAB2, PRKACA, PRKACB, PRKACG, PRKAG1, PRKAG2, PRKAG3, PRKAR1A, PRKAR1B, PRKAR2A, PRKAR2B, PRKCA, PRKCB, PRKCD, PRKCE, PRKCG, PRKCH, PRKCI, PRKCQ, PRKCSH, PRKCZ, PRKD1, PRKD2, PRKD3, PRKDC, PRKG1, PRKG2, PRKRA, PRKRIP1, PRKX, PRKY, PRLR, PROKR1, PROKR2, PRPS1, PRPS1L1, PRPS2, PRRX1, PSKH1
PSKH2, PSMD11, PSPN, PSTK, PSTPIP1, PTAFR, PTEN, PTGDR2, PTGER4, PTH2, PTK2, PTK2B, PTK6, PTK7, PTN, PTPN1, PTPN11, PTPN12, PTPN13, PTPN18, PTPN2, PTPN21, PTPN22, PTPN5, PTPN7, PTPRA, PTPRC, PTPRE, PTPRH, PTPRO, PTPRR, PTPRS, PXK, PYCARD, PYDC1, RAB32, RAB3IL1, RAC1, RAC3, RACK1, RAD17, RAD50, RAD51C, RAF1, RAN, RANBP10, RANBP9, RAPSN, RASA4, RASGRF2
RASGRP1, RB1, RB1CC1, RBKS, RBM38, RCHY1, REL, RELA, RELB, RET, RFK, RFTN1, RGCC, RGMA, RGS3, RHBDL1, RHEB, RHOA, RHOD, RIGI, RIOK1, RIOK2, RIOK3, RIPK1, RIPK2, RIPK3, RIPK4, RIPOR1, RNASEL, RNF123, RNF144A, RNF213, RNF216, RNF7, RNF8, ROCK1, ROCK2, ROPN1, ROPN1L, ROR1, ROR2, RORA, RORB, ROS1, RP9, RPA1, RPA2, RPA3, RPL41, RPL7A
RPRD1A, RPS27A, RPS6, RPS6KA1, RPS6KA2, RPS6KA3, RPS6KA4, RPS6KA5, RPS6KA6, RPS6KB1, RPS6KB2, RPS6KC1, RPS6KL1, RPTOR, RRAD, RSKR, RSPH3, RUFY3, RXFP1, RYK, S100A1, S100A10, S100A12, S100A8, S100A9, S100B, S1PR1, SAMHD1, SAV1, SBK1, SBK2, SBK3, SCN11A, SCYL1, SCYL2, SCYL3, SEC31B, SEMA4D, SEMA7A, SEPHS1, SEPHS2, SERPINB3, SESN1, SESN3, SGK1, SGK2, SGK3, SGMS1, SGMS2, SGPP1
SH2B1, SH2B2, SH2B3, SH2D2A, SH3BP1, SH3BP2, SH3GLB1, SH3KBP1, SH3RF1, SHC1, SHOC2, SHPK, SHTN1, SIAH1, SIK1, SIK2, SIK3, SIRPA, SIRPB1, SIRPG, SIRT1, SIRT2, SIX5, SKAP1, SKAP2, SKP1, SKP2, SLC22A1, SLC26A9, SLC39A7, SLK, SLMAP, SMAD1, SMAD2, SMAD3, SMAD4, SMAD5, SMAD7, SMAD9, SMCR8, SMG1, SMG8, SMG9, SNRK, SNTG1, SNX4, SNX6, SNX9, SOCS1, SOCS2
SOCS3, SORBS2, SOS1, SPA17, SPAG9, SPATA2, SPDYA, SPDYE6, SPEG, SPHK1, SPHK2, SPHKAP, SPOUT1, SPRED1, SPRED2, SPRED3, SPRY2, SPRY4, SPZ1, SRC, SRCIN1, SRF, SRMS, SRPK1, SRPK2, SRPK3, SSH1, SSH3, SSRP1, SSTR1, SSTR3, SSTR4, STAM, STAM2, STAP1, STAP2, STAT1, STAT2, STAT3, STAT4, STAT5A, STAT5B, STAT6, STC1, STC2, STIL, STING1, STK10, STK11, STK11IP
STK16, STK17A, STK17B, STK24, STK25, STK26, STK3, STK31, STK32A, STK32B, STK32C, STK33, STK35, STK36, STK38, STK38L, STK39, STK4, STK40, STKLD1, STRADA, STRADB, STRAP, STRIP1, STYK1, SUPT16H, SUPT20H, SWAP70, SYK, SYN1, SYNJ1, SYNJ2BP, SYT1, SYT5, TAB1, TAB2, TAB3, TAF1, TAF1L, TANK, TAOK1, TAOK2, TAOK3, TBC1D32, TBC1D7, TBCK, TBK1, TBKBP1, TBR1, TBRG4
TCAP, TCL1A, TEAD1, TEAD2, TEAD3, TEAD4, TEC, TEK, TELO2, TENM1, TENM4, TERF2IP, TESC, TESK1, TESK2, TEX14, TGFBR1, TGFBR2, THAP12, THEM4, TIE1, TJP1, TJP2, TJP3, TK1, TK2, TKFC, TLK1, TLK2, TLN2, TMEM150A, TMEM184B, TMEM198, TNFAIP3, TNFRSF21, TNFSF11, TNFSF15, TNIK, TNIP1, TNK1, TNK2, TNNI3K, TNS2, TOLLIP, TOPBP1, TP53, TP53INP2, TP53RK, TPD52L1, TPK1
TPM3, TPR, TPX2, TRAC, TRAF3, TRAF3IP2, TRAF3IP3, TRAF5, TRAF6, TRAJ3, TRAV1-1, TRAV1-2, TRAV10, TRAV12-1, TRAV12-2, TRAV12-3, TRAV13-1, TRAV13-2, TRAV14DV4, TRAV16, TRAV17, TRAV18, TRAV19, TRAV2, TRAV20, TRAV21, TRAV22, TRAV23DV6, TRAV24, TRAV25, TRAV26-1, TRAV26-2, TRAV27, TRAV29DV5, TRAV3, TRAV30, TRAV34, TRAV35, TRAV36DV7, TRAV38-1, TRAV38-2DV8, TRAV39, TRAV4, TRAV40, TRAV41, TRAV5, TRAV6, TRAV7, TRAV8-1, TRAV8-2
TRAV8-3, TRAV8-4, TRAV8-6, TRAV9-1, TRAV9-2, TRBC1, TRBC2, TRBD1, TRBJ1-1, TRBV10-1, TRBV10-2, TRBV10-3, TRBV11-1, TRBV11-2, TRBV11-3, TRBV12-3, TRBV12-4, TRBV12-5, TRBV13, TRBV14, TRBV16, TRBV18, TRBV19, TRBV2, TRBV20-1, TRBV24-1, TRBV25-1, TRBV27, TRBV28, TRBV29-1, TRBV3-1, TRBV30, TRBV4-1, TRBV4-2, TRBV4-3, TRBV5-1, TRBV5-4, TRBV5-5, TRBV5-6, TRBV5-8, TRBV6-1, TRBV6-2, TRBV6-3, TRBV6-4, TRBV6-5, TRBV6-6, TRBV6-8, TRBV6-9, TRBV7-2, TRBV7-4
TRBV7-6, TRBV7-7, TRBV7-8, TRBV7-9, TRBV9, TRDC, TRDD1, TRDJ1, TRDV1, TRDV2, TRDV3, TREM2, TRGC1, TRGC2, TRGV3, TRHR, TRIB1, TRIB2, TRIB3, TRIM13, TRIM23, TRIM27, TRIM41, TRIM45, TRIM54, TRIM6, TRIM63, TRIO, TRPC1, TRPC3, TRPC4, TRPC5, TRPC6, TRPC7, TRPM6, TRPM7, TRPV1, TRRAP, TSC1, TSC2, TSKS, TSSK1B, TSSK2, TSSK3, TSSK4, TSSK6, TTBK1, TTBK2, TTC7A, TTC7B
TTI1, TTI2, TTK, TTN, TWF2, TXK, TYK2, TYRO3, TYROBP, UBA52, UBASH3A, UBASH3B, UBB, UBC, UBE2R2, UBXN2B, UCK1, UCK2, UCKL1, UHMK1, ULBP1, ULK1, ULK2, ULK3, ULK4, UNC119, UNC80, UPF1, USP8, UVRAG, VAC14, VASP, VAV1, VAV3, VDAC3, VRK1, VRK2, VRK3, WASF1, WASF2, WASF3, WBP1, WDFY2, WDR41, WDR45B, WDR48, WDR6, WDR81, WDR83, WDR91
WEE1, WEE2, WHR1, WIPI1, WIPI2, WNK1, WNK2, WNK3, WNK4, WNT5A, WWC2, WWTR1, XIAP, XPO1, XRCC4, XRCC5, XRCC6, XYLB, YAP1, YES1, YWHAB, YWHAG, YWHAH, YWHAQ, ZAP70, ZBP1, ZBTB14, ZBTB7A, ZC3H12A, ZC3HC1, ZDHHC21, ZFHX3, ZFP36L1, ZMIZ1, ZMYND8, ZNF268, ZNF394

Category: KINASE